Riboflavin biosynthesis in Vibrio vulnificus (strain CMCP6)

Class: Cofactor biosynthesis

Sub-pathway: 2-hydroxy-3-oxobutyl phosphate from D-ribulose 5-phosphate
Step 1 of 1: 3,4-dihydroxy-2-butanone 4-phosphate synthase, gene ribB (VV2_1426), UniProt Q8D485, EC 4.1.99.12
  D-ribulose 5-phosphate = (2S)-2-hydroxy-3-oxobutyl phosphate + formate + H(+) [RHEA:18457]
  Cofactors: Mg(2+), Mn(2+)
  Function: Catalyzes the conversion of D-ribulose 5-phosphate to formate and 3,4-dihydroxy-2-butanone 4-phosphate.
  Evidence for the pathway: by sequence model

Sub-pathway: 5-amino-6-(D-ribitylamino)uracil from GTP
Step 1 of 4: GTP cyclohydrolase-2, gene ribA (VV1_2234), UniProt Q8DAG7, EC 3.5.4.25
  GTP + 4 H2O = 2,5-diamino-6-hydroxy-4-(5-phosphoribosylamino)-pyrimidine + formate + 2 phosphate + 3 H(+) [RHEA:23704]
  Cofactors: Zn(2+)
  Evidence for the pathway: by sequence model

Sub-pathway: riboflavin from 2-hydroxy-3-oxobutyl phosphate and 5-amino-6-(D-ribitylamino)uracil
Step 1 of 2: 6,7-dimethyl-8-ribityllumazine synthase, gene ribH (VV1_0319), UniProt Q8DF99, EC 2.5.1.78
  (2S)-2-hydroxy-3-oxobutyl phosphate + 5-amino-6-(D-ribitylamino)uracil = 6,7-dimethyl-8-(1-D-ribityl)lumazine + phosphate + 2 H2O + H(+) [RHEA:26152]
  Evidence for the pathway: by sequence model
